Pathway figure: Revised biosynthetic pathway of PSTs in dinoflagellates (modified from [,,,,])
Paper: The Genetic Basis of Toxin Biosynthesis in Dinoflagellates. Arjun Verma, et al. Microorganisms. 2019 Aug;7(8):222. PMC6722697, F5

Caption: Revised biosynthetic pathway of PSTs in dinoflagellates (modified from [,,,,]). The reaction steps are as follows; 1: Claisen condensation; 2: amidino transfer; 3: heterocyclization; 4: desaturation (Double bond formation); 5: epoxidation of the new double bond; 6: aldehyde formation; 7: terminal aldehyde reduction; 8: dihydroxylation and 9: carbamoylation.
